Lipopolysaccharide biosynthesis in Rhodopseudomonas palustris (strain HaA2)

Class: Bacterial outer membrane biogenesis

Member: 2-dehydro-3-deoxyphosphooctonate aldolase, gene kdsA (RPB_2784), UniProt Q2IWC4, EC 2.5.1.55
  D-arabinose 5-phosphate + phosphoenolpyruvate + H2O = 3-deoxy-alpha-D-manno-2-octulosonate-8-phosphate + phosphate [RHEA:14053]
  Location: Cytoplasm
  Evidence for the pathway: by sequence model
Member: 3-deoxy-manno-octulosonate cytidylyltransferase, gene kdsB (RPB_1768), UniProt Q2IZ84, EC 2.7.7.38
  3-deoxy-alpha-D-manno-oct-2-ulosonate + CTP = CMP-3-deoxy-beta-D-manno-octulosonate + diphosphate [RHEA:23448]
  Location: Cytoplasm
  Function: Activates KDO (a required 8-carbon sugar) for incorporation into bacterial lipopolysaccharide in Gram-negative bacteria.
  Evidence for the pathway: by sequence model
